GINsim logical model, repository yitong-sun/yitong-sun.github.io: Reduced_model

Publication: PMID 15077139, PMID 17301840

The proposed model is recapitulating our understanding of cell fate decision between survival (with NF-kB activation), apoptosis (with Casp3 activation) and non-apoptotic ell death, including the main actors involved in these process.

Warning: This model is generic and does not intend to be exhaustive but gives a first simplified and basic overview of the processes leading to the different cell fates.

The idea of this model is based on several comments read in articles. Among them:
- Intensity of insult might be at the origin or either apoptosis or necrosis (Chiarugi A., 2005, FASEB, 19 (13): 1783-8)
- The decision to trigger apoptosis or necrosis does not depend on one single commitment point but rather a series of subroutines deciding at different points how to die (Nicotera P, Melino G., 2004, Oncogene, 23 (16): 2757-65)
- "Complex II only initiates apoptosis when complex-I mediated activation of NFkB is too low to induce sufficient levels of antiapoptotic proteins such as XIAP and FLIPL" (Festjens et al. 2007, Cell death Diff)
- ...


Species
- FASL: levels 0-1; fixed
- TNF: levels 0-1; fixed
- RIP1: levels 0-1
- NFkB: levels 0-1
- CASP8: levels 0-1
- ROS: levels 0-1
- ATP: levels 0-1
- MPT: levels 0-1
- MOMP: levels 0-1
- cIAP: levels 0-1
- CASP3: levels 0-1
- NonACD: levels 0-1
- Apoptosis: levels 0-1
- Survival: levels 0-1

Logical rules
- RIP1: level 1 if active inputs are exactly {TNF}; level 1 if active inputs are exactly {FASL, TNF}; otherwise 0
   inputs: TNF (activates), FASL (activates), CASP8 (inhibits)
- NFkB: level 1 if active inputs are exactly {RIP1, cIAP}; otherwise 0
   inputs: CASP3 (inhibits), RIP1 (activates), cIAP (activates)
- CASP8: level 1 if active inputs are exactly {CASP3}; level 1 if active inputs are exactly {TNF, CASP3}; level 1 if active inputs are exactly {FASL, CASP3}; level 1 if active inputs are exactly {FASL, TNF, CASP3}; otherwise 0
   inputs: TNF (activates), CASP3 (activates), FASL (activates), NFkB (inhibits)
- ROS: level 1 if active inputs are exactly {MPT}; level 1 if active inputs are exactly {RIP1}; level 1 if active inputs are exactly {RIP1, MPT}; otherwise 0
   inputs: MPT (activates), RIP1 (activates), NFkB (inhibits)
- ATP: level 1 if active inputs are exactly {}; otherwise 0
   inputs: MPT (inhibits)
- MPT: level 1 if active inputs are exactly {ROS}; otherwise 0
   inputs: NFkB (inhibits), ROS (activates)
- MOMP: level 1 if active inputs are exactly {MPT}; level 1 if active inputs are exactly {CASP8}; level 1 if active inputs are exactly {CASP8, MPT}; level 1 if active inputs are exactly {NFkB, MPT}; level 1 if active inputs are exactly {NFkB, CASP8, MPT}; otherwise 0
   inputs: MPT (activates), NFkB (inhibits), CASP8 (activates)
- cIAP: level 1 if active inputs are exactly {cIAP}; level 1 if active inputs are exactly {NFkB}; level 1 if active inputs are exactly {NFkB, cIAP}; otherwise 0
   inputs: NFkB (activates), MOMP (inhibits), cIAP (activates)
- CASP3: level 1 if active inputs are exactly {ATP, MOMP}; otherwise 0
   inputs: ATP (activates), MOMP (activates)
- NonACD: level 1 if active inputs are exactly {}; otherwise 0
   inputs: ATP (inhibits)
- Apoptosis: level 1 if active inputs are exactly {CASP3}; otherwise 0
   inputs: CASP3 (activates)
- Survival: level 1 if active inputs are exactly {NFkB}; otherwise 0
   inputs: NFkB (activates)